Caption: ROS allow stem cells to shift from the quiescent state to the functional state such as differentiation and migration. ROS can promote the survival pathway, but also lead to senescence. ROS modulate the activities of various kinases and phosphatases, which in turn activate redox-sensitive signaling cascades. Of note, many of these molecules have also been shown to regulate basal ROS levels in stem cells, suggesting that feed-forward or feed-back mechanism by which stem cells respond to redox state and oxidative stress. Please see the main article for the details.
Paper: Redox Regulation of Stem/Progenitor Cells and Bone Marrow Niche. Norifumi Urao, et al. Free Radic Biol Med. ;54:26-39. PMC3637653, F5
Pathway figure: Redox Regulation of Stem/Progenitor Cells and Bone Marrow Niche
